Lipopolysaccharide Biosynthesis,  Recycling in Escherichia coli APEC O1
Subsystem of iAPECO1_1312, a genome-scale metabolic model of Escherichia coli APEC O1. It holds 8 reactions and 4 genes.

1. Glucosyltransferase I LPS R1 core synthesis
   R1 glucosyl inner core oligosaccharide lipid A with laurate + UDPglucose => R1 glucosyl glucosyl inner core oligosaccharide lipid A with laurate + H+ + UDP  (cytosol)
   Genes: APECO1_RS20720

2. Glucosyltransferase I LPS R1 core synthesis
   R1 glucosyl inner core oligosaccharide lipid A + UDPglucose => R1 glucosyl glucosyl inner core oligosaccharide lipid A + H+ + UDP  (cytosol)
   Genes: APECO1_RS20720

3. Galactosyltransferase I  LPS R1 core synthesis
   R1 glucosyl glucosyl glucosyl inner core oligosaccharide lipid A + UDPgalactose => R1 galactosyl glucosyl glucosyl glucosyl inner core oligosaccharide lipid A + H+ + UDP  (cytosol)
   Genes: APECO1_RS20735

4. Galactosyltransferase II  LPS R1 core synthesis
   R1 galactosyl glucosyl glucosyl glucosyl inner core oligosaccharide lipid A + UDPgalactose => Core oligosaccharide lipid A + H+ + UDP  (cytosol)
   Genes: APECO1_RS20725

5. Galactosyltransferase I  LPS R1 core synthesis
   R1 glucosyl glucosyl glucosyl inner core oligosaccharide lipid A with laurate + UDPgalactose => R1 galactosyl glucosyl glucosyl glucosyl inner core oligosaccharide lipid A with laurate + H+ + UDP  (cytosol)
   Genes: APECO1_RS20735

6. Galactosyltransferase II  LPS R1 core synthesis
   R1 galactosyl glucosyl glucosyl glucosyl inner core oligosaccharide lipid A with laurate + UDPgalactose => Core oligosaccharide lipid A with laurate + H+ + UDP  (cytosol)
   Genes: APECO1_RS20725

7. LPS heptose kinase II  LPS core synthesis
   ATP + Heptosyl phospho heptosyl heptosyl kdo2 lipidA with laurate => ADP + H+ + R1 inner core oligosaccharide lipid A E coli with laurate  (cytosol)
   Genes: APECO1_RS20730

8. LPS heptose kinase II  LPS core synthesis
   ATP + Heptosyl-phospho-heptosyl-heptosyl-kdo2-lipidA => ADP + H+ + R1 inner core oligosaccharide lipid A E coli  (cytosol)
   Genes: APECO1_RS20730